MNXR100657: H+/K+ gastric/non-gastric P-ATPase and ABC ATPase

Reaction: H(+) (MNXM1) [side 1] + ADP (MNXM40333) [side 1] + K(+) (MNXM95) [side 1] + phosphate (MNXM9) [side 1] = ATP (MNXM3) [side 1] + K(+) (MNXM95) [side 2] + H2O (WATER) [side 1]
Mass and charge balanced. Transport between compartments.
Compounds:
- H(+) (MNXM1; mnx:PROTON), H, charge 1, SMILES [H+]
- ADP (MNXM40333; chebi:456216), C10H12N5O10P2, charge -3, SMILES NC1=NC=NC2=C1N=CN2[C@@H]1O[C@H](COP(=O)([O-])OP(=O)([O-])[O-])[C@@H](O)[C@H]1O
- K(+) (MNXM95; chebi:29103), K, charge 1, SMILES [K+]
- phosphate (MNXM9; chebi:43474), HO4P, charge -2, SMILES [H]OP(=O)([O-])[O-]
- ATP (MNXM3; chebi:30616), C10H12N5O13P3, charge -4, SMILES NC1=NC=NC2=C1N=CN2[C@@H]1O[C@H](COP(=O)([O-])OP(=O)([O-])OP(=O)([O-])[O-])[C@@H](O)[C@H]1O
- H2O (WATER; mnx:WATER), H2O, charge 0, SMILES [H]O[H]
EC numbers: 3.6.3.10 (Transferred entry: 7.2.2.19); 3.6.3.12 (Transferred entry: 7.2.2.6); 7.2.2.6 (P-type K(+) transporter); 7.2.2.d; 7.2.2.t

The same reaction in each source database:
- BiGG HKt (H+/K+ gastric/non-gastric P-ATPase and ABC ATPase): ADP C10H12N5O10P2 [cytosol] + Potassium [cytosol] + Phosphate [cytosol] + H+ [extracellular] = ATP C10H12N5O13P3 [cytosol] + H2O H2O [cytosol] + Potassium [extracellular]
- BiGG HKtpp (H+/K+ gastric/non-gastric P-ATPase and ABC ATPase (periplasm)): ADP C10H12N5O10P2 [cytosol] + Potassium [cytosol] + Phosphate [cytosol] + H+ [periplasm] = ATP C10H12N5O13P3 [cytosol] + H2O H2O [cytosol] + Potassium [periplasm]
- BiGG Kabc (Potassium ABC transporter): ADP C10H12N5O10P2 [cytosol] + H+ [cytosol] + Potassium [cytosol] + Phosphate [cytosol] = ATP C10H12N5O13P3 [cytosol] + H2O H2O [cytosol] + Potassium [extracellular]
- BiGG Kabcpp (Potassium ABC transporter (periplasm)): ADP C10H12N5O10P2 [cytosol] + H+ [cytosol] + Potassium [cytosol] + Phosphate [cytosol] = ATP C10H12N5O13P3 [cytosol] + H2O H2O [cytosol] + Potassium [periplasm]
- MetaCyc TRANS-RXN-2 (K(+)-importing ATPase; Potassium-importing ATPase): ATP [inside] + H2O [inside] + K+ [outside] => ADP [inside] + phosphate [inside] + H+ [inside] + K+ [inside]
- ModelSEED rxn08762 (K(+)-importing ATPase; (K+ + H+)-ATPase; ATP phosphohydrolase (H+/K+-exchanging); H+-K+-ATPase; H+/K+-exchanging ATPase; H,K-ATPase; K(+)-transporting ATPase; Potassium ABC transporter; Potassium-importing ATPase; TRANS-RXN-2.cp): H2O [inside] + ATP [inside] + K+ [outside] = ADP [inside] + Phosphate [inside] + H+ [inside] + K+ [inside]
- ModelSEED rxn10168 ((K++H+)-ATPase; (K+ + H+)-ATPase; 3.6.3.10-RXN.ce; ATP phosphohydrolase (H+/K+-exchanging); H+-K+-ATPase; H+/K+-exchanging ATPase; H,K-ATPase; K(+)-importing ATPase; K(+)-transporting ATPase; Potassium ABC transporter; Potassium-importing ATPase): H2O [inside] + ATP [inside] + K+ [outside] = ADP [inside] + Phosphate [inside] + H+ [inside] + K+ [inside]
- ModelSEED rxn10558 (H+/K+ gastric/non-gastric P-ATPase and ABC ATPase; HKt): H2O [inside] + ATP [inside] + K+ [outside] = ADP [inside] + Phosphate [inside] + H+ [outside] + K+ [inside]
- VMH HKt: Water [cytosol] + ATP [cytosol] + potassium [extracellular] => ADP [cytosol] + hydrogenphosphate [cytosol] + h [extracellular] + potassium [cytosol]
- VMH HKtpp: Water [cytosol] + ATP [cytosol] + potassium [periplasm] => h [periplasm] + ADP [cytosol] + hydrogenphosphate [cytosol] + potassium [cytosol]
